IKK activation signaling (through PKC theta and CARMA1:BCL10:MALT1) ( CD4 T cell receptor signaling )

Organism: Homo sapiens
Source: INOH (Pathway Commons 12) MI0022017

References, PMID: 17098202

Steps in order:

Reaction 1: Phosphorylation reaction
Inputs: CARMA1
Outputs: CARMA1_p {phosphorylated at 645, phosphorylated at 552}
Takes place in: plasma membrane (extrinsic to internal side of plasma membrane)
Catalyst: PKC theta
Where:
  CARMA1: any of CARD11
  CARMA1_p: any of CARD11
  PKC theta: any of PRKCQ
References, PMID: 16356856, 17098202
Next: step 2

Reaction 2: Binding
Inputs: BCL10:MALT1 [cytosol] + CARMA1_p {phosphorylated at 645, phosphorylated at 552} [plasma membrane (extrinsic to internal side of plasma membrane)]
Outputs: CBM complex {form 1} [plasma membrane (extrinsic to internal side of plasma membrane)]
Where:
  BCL10:MALT1 = complex of MALT1, BCL10
  MALT1: any of MALT1
  BCL10: any of BCL10
  CBM complex {form 1} = complex of BCL10, MALT1, CARMA1_p {phosphorylated at 645, phosphorylated at 552}
References, PMID: 17098202
Next: step 3

Reaction 3: Binding
Inputs: TRAF6 [cytosol] + CBM complex {form 1} [plasma membrane (extrinsic to internal side of plasma membrane)]
Outputs: CBM complex:TRAF6 {form 2} [plasma membrane (extrinsic to internal side of plasma membrane)]
Where:
  TRAF6: any of TRAF6
  CBM complex:TRAF6 {form 2} = complex of TRAF6, CBM complex {form 1}
References, PMID: 17098202
Next: step 4

Reaction 4: Ubiquitination
Inputs: TRAF6
Outputs: TRAF6_Ub {ubiquitinated}
Takes place in: plasma membrane (extrinsic to internal side of plasma membrane)
Catalyst: TRAF6 | E2 Ubiquitin ligase (Ubc13:Uev1A)
Where:
  TRAF6_Ub: any of TRAF6
  E2 Ubiquitin ligase (Ubc13:Uev1A) = complex of Uev1A, Ubc13
  Uev1A: any of UBE2V1
  Ubc13: any of UBE2N
References, PMID: 17098202
Next: step 5

Reaction 5: Ubiquitination
Inputs: IKK-gamma/NEMO
Outputs: IKK-gamma/NEMO_Ub {ubiquitinated at 399}
Takes place in: plasma membrane (extrinsic to internal side of plasma membrane)
Catalyst: TRAF6_Ub {ubiquitinated} | E2 Ubiquitin ligase (Ubc13:Uev1A)
Where:
  IKK-gamma/NEMO: any of IKBKG
  IKK-gamma/NEMO_Ub: any of IKBKG
References, PMID: 17098202
Next: step 6

Reaction 6: Phosphorylation reaction
Inputs: IKK-beta
Outputs: IKK-beta_p {phosphorylated at 181, phosphorylated at 177}
Takes place in: plasma membrane (extrinsic to internal side of plasma membrane)
Catalyst: TAK1
Where:
  IKK-beta: any of IKBKB
  IKK-beta_p: any of IKBKB
  TAK1: family of Homo sapiens MAP3K7; Caenorhabditis elegans mom-4
References, PMID: 17098202

Members (10): BCL10, CARD11, IKBKB, IKBKG, MALT1, MAP3K7, PRKCQ, TRAF6, UBE2N, UBE2V1
Caenorhabditis elegans genes: mom-4